sigE regulon
Bacillus subtilis subsp. subtilis str. 168, Abasy Atlas

Regulator gene: BSU15320, RNA polymerase sporulation-specific sigma-29 factor (sigma-E)

Activated targets (242):
- prpD (BSU24130), 2-methylcitrate dehydratase: weak evidence
- prpB (BSU24120), methylisocitrate lyase: weak evidence
- scoB (BSU38980), succinyl-CoA:3-ketoacid coenzyme A transferase subunit B: weak evidence
- scoA (BSU38990), succinyl-CoA:3-ketoacid coenzyme A transferase subunit A: weak evidence
- spmA (BSU23180), spore maturation protein A: weak evidence
- murD (BSU15200), UDP-N-acetylmuramoylalanine--D-glutamate ligase: weak evidence
- yusR (BSU32900), 3-oxoacyl-ACP reductase: weak evidence
- spoIVFA (BSU27980), stage IV sporulation protein FA: weak evidence
- spoIVFB (BSU27970), stage IV sporulation protein FB: weak evidence
- yoaW (BSU18780), hypothetical protein: weak evidence
- yusQ (BSU32890), tautomerase YusQ: weak evidence
- yngHB (BSU18239), biotin/lipoyl attachment protein: weak evidence
- spmB (BSU23170), spore maturation protein B: weak evidence
- ylmC (BSU15360), hypothetical protein: weak evidence
- ctaA (BSU14870), heme A synthase: weak evidence
- alr2 (BSU17640), alanine racemase (minor activity): weak evidence
- mutM (BSU29080), formamidopyrimidine-DNA glycosylase: weak evidence
- ctpB (BSU35240), carboxy-terminal processing protease CtpB: weak evidence
- yhjQ (BSU10600), cysteine-rich protein YhjQ: weak evidence
- yhjR (BSU10610), hypothetical protein: weak evidence
- cotV (BSU11780), spore coat protein V: weak evidence
- yndA (BSU17720), hypothetical protein: weak evidence
- divIB (BSU15240), cell division protein DivIB: weak evidence
- spoIIID (BSU36420), stage III sporulation protein D: weak evidence
- asnO (BSU10790), asparagine synthetase 3: weak evidence
- yhxC (BSU10400), oxidoreductase: weak evidence
- yitD (BSU10950), phosphosulfolactate synthase: weak evidence
- ylxX (BSU15260), hypothetical protein: weak evidence
- spoIVA (BSU22800), stage IV sporulation protein A: weak evidence
- ydjO (BSU06270), hypothetical protein: weak evidence
- divIC (BSU00620), cell division protein DivIC: weak evidence
- cotW (BSU11770), spore coat protein W: weak evidence
- cotT (BSU12090), spore coat protein: weak evidence
- yjcA (BSU11790), sporulation protein YjcA: weak evidence
- yugU (BSU31280), hypothetical protein: weak evidence
- ysxE (BSU28100), hypothetical protein: weak evidence
- spoVR (BSU09400), stage V sporulation protein R: weak evidence
- yotK (BSU19850), hypothetical protein: weak evidence
- cotZ (BSU11740), spore coat protein Z: weak evidence
- cotX (BSU11760), spore coat protein X: weak evidence
- safA (BSU27840), spoivd-associated factor A: weak evidence
- spoVK (BSU17420), stage V sporulation protein K: weak evidence
- cotG (BSU36070), spore coat protein G: weak evidence
- bofA (BSU00230), sigma-K factor-processing regulator BofA: weak evidence
- cotE (BSU17030), spore coat protein E: weak evidence
- cotB (BSU36050), spore coat protein B: weak evidence
- yhcO (BSU09165), hypothetical protein: weak evidence
- spoVM (BSU15810), stage V sporulation protein M: weak evidence
- yotE (BSU19910), hypothetical protein: weak evidence
- cotO (BSU11730), spore coat protein O: weak evidence
- yxjF (BSU38970), oxidoreductase: weak evidence
- stoA (BSU13840), sporulation thiol-disulfide oxidoreductase A: weak evidence
- spoVE (BSU15210), stage V sporulation protein E: weak evidence
- spoVD (BSU15170), stage V sporulation protein D: weak evidence
- yisY (BSU10900), AB hydrolase superfamily protein YisY: weak evidence
- yheC (BSU09780), endospore coat-associated protein YheC: weak evidence
- yheD (BSU09770), endospore coat-associated protein YheD: weak evidence
- yocL (BSU19250), hypothetical protein: weak evidence
- cse60 (BSU30080), conserved sporulation-related protein: weak evidence
- mmgD (BSU24140), 2-methylcitrate synthase: weak evidence
- ytvI (BSU29160), hypothetical protein: weak evidence
- mmgB (BSU24160), 3-hydroxybutyryl-CoA dehydrogenase: weak evidence
- mmgA (BSU24170), acetyl-CoA acetyltransferase: weak evidence
- spoIIIAF (BSU24380), stage III sporulation protein AF: weak evidence
- cotY (BSU11750), spore coat protein Y: weak evidence
- yckC (BSU03390), hypothetical protein: weak evidence
- yesJ (BSU06920), N-acetyltransferase YesJ: weak evidence
- yosX (BSU19970), hypothetical protein: weak evidence
- yeaA (BSU06290), hypothetical protein: weak evidence
- ypqA (BSU22240), hypothetical protein: weak evidence
- yybI (BSU40630), hypothetical protein: weak evidence
- yodT (BSU19740), aminotransferase YodT: weak evidence
- murB (BSU15230), UDP-N-acetylenolpyruvoylglucosamine reductase: weak evidence
- bdbC (BSU33470), disulfide bond formation protein C: weak evidence
- yusS (BSU32910), short-chain dehydrogenase/reductase homolog YusS: weak evidence
- yodQ (BSU19710), metallohydrolase YodQ: weak evidence
- yodR (BSU19720), coenzyme A transferase subunit beta: weak evidence
- yodS (BSU19730), coenzyme A transferase subunit alpha: weak evidence
- ymxH (BSU16720), hypothetical protein: weak evidence
- accC2 (BSU18240), biotin carboxylase for subunit LdeHB of methylcrotonyl-CoA carboxylase: weak evidence
- med (BSU11300), transcriptional activator protein med: weak evidence
- sbp (BSU15270), small basic protein: weak evidence
- yesK (BSU06930), hypothetical protein: weak evidence
- uxuA (BSU12340), mannonate dehydratase: weak evidence
- uxuB (BSU12350), fructuronate reductase: weak evidence
- yhbB (BSU08920), hypothetical protein: weak evidence
- yhbH (BSU08980), stress response UPF0229 protein YhbH: weak evidence
- spsL (BSU37810), spore coat polysaccharide biosynthesis protein SpsL: weak evidence
- yodP (BSU19700), N-acetyltransferase YodP: weak evidence
- yxeD (BSU39590), hypothetical protein: weak evidence
- spsK (BSU37820), spore coat polysaccharide biosynthesis protein SpsK: weak evidence
- spsD (BSU37880), spore coat polysaccharide biosynthesis protein SpsD: weak evidence
- ynzB (BSU17740), hypothetical protein: weak evidence
- spsF (BSU37860), spore coat polysaccharide biosynthesis protein SpsF: weak evidence
- spsG (BSU37850), spore coat polysaccharide biosynthesis protein SpsG: weak evidence
- spsA (BSU37910), spore coat polysaccharide biosynthesis protein SpsA: weak evidence
- spsB (BSU37900), spore coat polysaccharide biosynthesis protein SpsB: weak evidence
- spsC (BSU37890), spore coat polysaccharide biosynthesis protein SpsC: weak evidence
- yabP (BSU00600), spore protein YabP: weak evidence
- yabQ (BSU00610), spore protein YabQ: weak evidence
- kamA (BSU19690), L-lysine 2,3-aminomutase: weak evidence
- cotM (BSU17970), spore coat protein M: weak evidence
- yokU (BSU19689), hypothetical protein: weak evidence
- yuzC (BSU31730), hypothetical protein: weak evidence
- ylbJ (BSU15030), sporulation integral membrane protein YlbJ: weak evidence
- yuzH (BSU31279), hypothetical protein: weak evidence
- ylbO (BSU15090), hypothetical protein: weak evidence
- yizD (BSU11549), membrane protein: weak evidence
- cotH (BSU36060), inner spore coat protein H: weak evidence
- yfhS (BSU08640), hypothetical protein: weak evidence
- comB (BSU10940), 2-phospho,3-sulfolactate phosphatase (sporulation related): weak evidence
- ywrJ (BSU36040), hypothetical protein: weak evidence
- yabM (BSU00570), membrane protein: weak evidence
- yabN (BSU00580), hypothetical protein: weak evidence
- yabO (BSU00590), hypothetical protein: weak evidence
- mbl (BSU36410), MreB-like protein: weak evidence
- ytrI (BSU29240), sporulation protein: weak evidence
- bdbD (BSU33480), disulfide bond formation protein D: weak evidence
- pdaB (BSU01570), polysaccharide deacetylase involved in sporulation: weak evidence
- gerM (BSU28380), spore germination protein GerM: weak evidence
- yqxA (BSU25520), hypothetical protein: weak evidence
- gerQ (BSU37920), inner spore coat protein: weak evidence
- ydjP (BSU06280), AB hydrolase superfamily protein YdjP: weak evidence
- citN (BSU39060), secondary transporter of divalent metal ions/citrate complexes: weak evidence
- spsE (BSU37870), spore coat polysaccharide biosynthesis protein SpsE: weak evidence
- BSU26390, pseudo: weak evidence
- nucB (BSU25750), sporulation-specific extracellular nuclease: weak evidence
- tgl (BSU31270), protein-glutamine gamma-glutamyltransferase: weak evidence
- usd (BSU36430), protein usd: weak evidence
- mraY (BSU15190), phospho-n-acetylmuramoyl-pentapeptide- transferase: weak evidence
- yjfA (BSU12110), hypothetical protein: weak evidence
- cotJA (BSU06890), spore coat associated protein CotJA: weak evidence
- cotJC (BSU06910), spore coat peptide assembly protein CotJC: weak evidence
- cotJB (BSU06900), spore coat protein CotJB: weak evidence
- yaaH (BSU00160), spore germination protein YaaH: weak evidence
- polA (BSU29090), DNA polymerase I: weak evidence
- sqhC (BSU19320), sporulenol synthase: weak evidence
- G8J2-20: weak evidence
- yjmD (BSU12330), zinc-type alcohol dehydrogenase: weak evidence
- murE (BSU15180), UDP-N-acetylmuramoyl-L-alanyl-D-glutamate--2, 6-diaminopimelate ligase: weak evidence
- BSU25760, pseudo: weak evidence
- phoR (BSU29100), alkaline phosphatase synthesis sensor protein PhoR: weak evidence
- yyaD (BSU40940), hypothetical protein: weak evidence
- mmgC (BSU24150), acyl-CoA dehydrogenase: weak evidence
- yxjC (BSU39000), transporter: weak evidence
- mciZ (BSU23616), cell division inhibitor: weak evidence
- rmlA (BSU37840), glucose-1-phosphate thymidylyltransferase: weak evidence
- comZ (BSU11310), ComG operon repressor: weak evidence
- yfnH (BSU07270), glucose-1-phosphate cytidylyltransferase: weak evidence
- yfnG (BSU07280), CDP-sugar-dehydratase/epimerase: weak evidence
- yfnF (BSU07290), hypothetical protein: weak evidence
- yfnE (BSU07300), glycosyltransferase YfnE: weak evidence
- yfnD (BSU07310), hypothetical protein: weak evidence
- cisA (BSU25770), site-specific DNA recombinase; skin element: weak evidence
- rfbB (BSU37830), dTDP-glucose 4,6-dehydratase: weak evidence
- yqhV (BSU24440), hypothetical protein: weak evidence
- yotM (BSU19830), hypothetical protein: weak evidence
- yotN (BSU19820), hypothetical protein: weak evidence
- ywcB (BSU38230), hypothetical protein: weak evidence
- yotH (BSU19880), membrane protein: weak evidence
- yotI (BSU19870), hypothetical protein: weak evidence
- yotJ (BSU19860), hypothetical protein: weak evidence
- spoVID (BSU28110), stage VI sporulation protein D: weak evidence
- ytxC (BSU28960), hypothetical protein: weak evidence
- spoIIIAA (BSU24430), stage III sporulation protein AA: weak evidence
- spoIIIAB (BSU24420), stage III sporulation protein AB: weak evidence
- spoIIIAC (BSU24410), stage III sporulation protein AC: weak evidence
- spoIIIAD (BSU24400), stage III sporulation protein AD: weak evidence
- spoIIIAE (BSU24390), stage III sporulation protein AE: weak evidence
- yotB (BSU19940), hypothetical protein: weak evidence
- spoIIIAG (BSU24370), stage III sporulation protein AG: weak evidence
- yngI (BSU18250), acyl-CoA synthetase YngI: weak evidence
- ytaF (BSU29070), membrane protein: weak evidence
- yngE (BSU18210), carboxylase YngE: weak evidence
- yngF (BSU18220), enoyl-CoA hydratase/isomerase YngF: weak evidence
- yngG (BSU18230), hydroxymethylglutaryl-CoA lyase YngG: weak evidence
- sodF (BSU19330), superoxide dismutase: weak evidence
- yabR (BSU00630), hypothetical protein: weak evidence
- exuT (BSU12360), hexuronate transporter: weak evidence
- ytrH (BSU29239), sporulation membrane protein YtrH: weak evidence
- glgB (BSU30980), 1,4-alpha-glucan branching enzyme GlgB: weak evidence
- glgC (BSU30970), glucose-1-phosphate adenylyltransferase: weak evidence
- glgD (BSU30960), glycogen biosynthesis protein GlgD: weak evidence
- ywcA (BSU38240), symporter: weak evidence
- exuR (BSU12370), LacI family transcriptional regulator: weak evidence
- phoP (BSU29110), alkaline phosphatase synthesis transcriptional regulatory protein PhoP: weak evidence
- cspR (BSU08930), tRNA (cytidine(34)-2'-O)-methyltransferase: weak evidence
- dacB (BSU23190), D-alanyl-D-alanine carboxypeptidase DacB: weak evidence
- yjmC (BSU12320), oxidoreductase: weak evidence
- glgA (BSU30950), glycogen synthase: weak evidence
- glgP (BSU30940), glycogen phosphorylase: weak evidence
- yqkF (BSU23620), oxidoreductase: weak evidence
- yrzE (BSU27690), membrane protein: weak evidence
- spoVB (BSU27670), stage V sporulation protein B: weak evidence
- murG (BSU15220), UDP-N-acetylglucosamine--N-acetylmuramyl- (pentapeptide) pyrophosphoryl-undecaprenol N-acetylglucosamine transferase: weak evidence
- yunB (BSU32350), sporulation protein YunB: weak evidence
- csk22 (BSU19110), mother cell-specific membrane sporulation protein: weak evidence
- yotD (BSU19920), hypothetical protein: weak evidence
- prkA (BSU08970), serine protein kinase PrkA: weak evidence
- glnH (BSU27440), ABC transporter glutamine-binding protein GlnH: weak evidence
- glnM (BSU27450), glutamine ABC transporter permease protein GlnM: weak evidence
- ydcC (BSU04630), sporulation protein YdcC: weak evidence
- ydcA (BSU04610), rhomboid protease YdcA: weak evidence
- ylxW (BSU15250), hypothetical protein: weak evidence
- ykvU (BSU13830), sporulation protein YkvU: weak evidence
- coxA (BSU27830), sporulation cortex protein CoxA: weak evidence
- ypjB (BSU22520), hypothetical protein: weak evidence
- yjdH (BSU12050), hypothetical protein: weak evidence
- glnQ (BSU27430), glutamine transport ATP-binding protein GlnQ: weak evidence
- glnP (BSU27460), glutamine ABC transporter permease protein GlnP: weak evidence
- yrrS (BSU27300), membrane protein: weak evidence
- ycgG (BSU03100), hypothetical protein: weak evidence
- spoIID (BSU36750), stage II sporulation protein D: weak evidence
- ybaK (BSU01520), hypothetical protein: weak evidence
- spoIIM (BSU23530), stage II sporulation protein M: weak evidence
- ydhF (BSU05730), hypothetical protein: weak evidence
- ydhD (BSU05710), sporulation protein: weak evidence
- spoIIP (BSU25530), stage II sporulation protein P: weak evidence
- coaE (BSU29060), dephospho-CoA kinase: weak evidence
- yotC (BSU19930), hypothetical protein: weak evidence
- yjaV (BSU11290), hypothetical protein: weak evidence
- yotF (BSU19900), hypothetical protein: weak evidence
- cse15 (BSU14250), spore protein cse15: weak evidence
- spoIIIAH (BSU24360), stage III sporulation protein AH: weak evidence
- cwlD (BSU01530), germination-specific N-acetylmuramoyl-L-alanine amidase: weak evidence
- ispG (BSU25070), 4-hydroxy-3-methylbut-2-en-1-yl diphosphate synthase: weak evidence
- yhaX (BSU09830), hydrolase: weak evidence
- yngJ (BSU18260), acyl-CoA dehydrogenase YngJ: weak evidence
- yqfZ (BSU25060), hypothetical protein: weak evidence
- yozE (BSU19680), hypothetical protein: weak evidence
- cwlJ (BSU02600), cell wall hydrolase CwlJ: weak evidence
- ykvI (BSU13710), membrane protein: weak evidence
- yhaL (BSU09940), sporulation protein YhaL: weak evidence
- yppG (BSU22250), hypothetical protein: weak evidence
- ysnD (BSU28320), hypothetical protein: weak evidence
- phoB (BSU05740), alkaline phosphatase 3: weak evidence
- yqfD (BSU25350), hypothetical protein: weak evidence
- uxaA (BSU12390), altronate dehydratase: weak evidence
- uxaB (BSU12380), altronate oxidoreductase: weak evidence
- pbpI (BSU27310), penicillin-binding protein 4B: weak evidence
- yotG (BSU19890), hypothetical protein: weak evidence
- yqfC (BSU25360), hypothetical protein: weak evidence
